Organism: Homo sapiens
Source: PhosphoSitePlus regulatory sites

Modified sites with a known effect (2):
- S793 phosphorylation: RFLVHRYsVLQQHAE | function: molecular association, regulation; intracellular localization | protein binding: AP1AR (disrupted) | PMID 31767632
- S825 phosphorylation: KSGYHDDsDEDLLE_ | function: protein stabilization; molecular association, regulation | protein binding: GGA1 (induced) | PMID 20015111; 25805502

Protein: SORT1 (sortilin 1)
Protein type: Membrane protein, integral; Receptor, misc.
UniProt: Q99523
